Uridine (cpd00249) in ModelSEED biochemistry

formula C9H12N2O6, charge 0, mass 244.0; SMILES O=c1ccn([C@@H]2O[C@H](CO)[C@@H](O)[C@H]2O)c(=O)[nH]1; InChIKey DRTQHJPVMGBUCF-XVFCMESISA-N

Synonyms: 1-beta-D-ribofuranosylpyrimidine-2,4(1H,3H)-dione; 1-beta-D-ribofuranosyluracil; Urd; Uridin; beta-Uridine; u

KEGG C00299; MetaCyc URIDINE; ChEBI 16704; BiGG uri

Formed in:
- H2O + UMP => Phosphate + Uridine (rxn00708, EC 3.1.3.5)
- H2O + 3'-UMP => Phosphate + Uridine (rxn01367, EC 3.1.3.6)
- H2O + H+ + Cytidine => NH3 + Uridine (rxn01368, EC 3.5.4.5)
- O2 + 2-Oxoglutarate + Deoxyuridine => CO2 + Succinate + Uridine (rxn01369, EC 1.14.11.3)
- H+ [outside] + Uridine [outside] <=> H+ [inside] + Uridine [inside] (rxn05199)
- Uridine [inside] <=> Uridine [outside] (rxn09372)
- Uridine [outside] + Na+ [outside] <=> Uridine [inside] + Na+ [inside] (rxn10895)
- H+ [outside] + Uridine [third compartment] <=> H+ [inside] + Uridine [inside] (rxn12460)
- Cytidine => NH3 + Uridine (rxn30637)
- H2O + Uridine 2'-phosphate => Phosphate + Uridine (rxn43168)
- a 3'-end uridylyl-uridine-RNA <=> Uridine + a 3'-end 2',3'-cyclophospho-uridine-RNA (rxn52205)
- UMP + Inosine <=> IMP + Uridine (rxn56743)
- Uridine [outside] + 2 Na+ [outside] <=> Uridine [inside] + 2 Na+ [inside] (rxn56810)
Consumed in:
- ATP + Uridine <=> ADP + H+ + UMP (rxn00709, EC 2.7.1.48)
- UTP + Uridine <=> UDP + H+ + UMP (rxn00712, EC 2.7.1.48)
- GTP + Uridine <=> GDP + H+ + UMP (rxn00713, EC 2.7.1.48)
- ITP + Uridine <=> H+ + IDP + UMP (rxn00715, EC 2.7.1.48)
- H2O + Uridine => Uracil + D-Ribose (rxn00797, EC 3.2.2.3, 3.2.2.8)
- dATP + Uridine <=> H+ + UMP + dADP (rxn01129, EC 2.7.1.48)
- Phosphate + Uridine <=> Uracil + Ribose 1-phosphate (rxn01366, EC 2.4.2.2, 2.4.2.3)
- dGTP + Uridine <=> H+ + UMP + dGDP (rxn01370, EC 2.7.1.48)
- Uridine + TTP <=> H+ + UMP + dTDP (rxn01516, EC 2.7.1.48)
- Uridine + dCTP <=> H+ + UMP + dCDP (rxn01674, EC 2.7.1.48)
- Uridine + dUTP <=> H+ + UMP + dUDP (rxn01679, EC 2.7.1.48)
- H2O + Uridine => Uracil + beta-D-Ribofuranose (rxn15118, EC 3.2.2.3)
- H2O + Uridine => Uracil + RIBOSE (rxn27430, EC 3.2.2.3)
- ATP + H+ + L-Cysteine + Uridine <=> PPi + AMP + L-Alanine + 2-thiouridine (rxn30978)
- H2O + Uridine => Uracil + Ribose (rxn31103)
- Uridine + UDP-6-deoxy-5,6-ene-GalNAc <=> UDP-N-acetyl-tunicaminyl-uracil (rxn42508, EC 4.1.99.M2)